MNXR119859: acyl-lipid (7-3)-desaturase

Reaction: a (4Z,7Z,10Z,13Z,16Z)-docosapentaenoyl-containing glycerolipid (MNXM146693) + 2 an oxidized b-type cytochrome (MNXM726594) + 2 H2O (WATER) = a (7Z,10Z,13Z,16Z)-docosatetraenoyl-containing glycerolipid (MNXM146704) + 2 a reduced b-type cytochrome (MNXM726611) + O2 (MNXM735438)
Not balanced or not checked.
Compounds:
- a (4Z,7Z,10Z,13Z,16Z)-docosapentaenoyl-containing glycerolipid (MNXM146693; chebi:88265), C22H33O*, charge 0, SMILES [*]C(=O)CC/C=C\C/C=C\C/C=C\C/C=C\C/C=C\CCCCC
- an oxidized b-type cytochrome (MNXM726594; metacycM:Cytochromes-B-Oxidized), C34H30FeN4O4*, charge -1, SMILES [*][Fe-]123N4C5=CC6=[N+]1C(=CC1=C(C=C)C(C)=C(C=C7C(C)=C(CCC(=O)[O-])C(=[N+]72)C=C4C(CCC(=O)[O-])=C5C)N13)C(C)=C6C=C
- H2O (WATER; mnx:WATER), H2O, charge 0, SMILES [H]O[H]
- a (7Z,10Z,13Z,16Z)-docosatetraenoyl-containing glycerolipid (MNXM146704; chebi:88264), C22H35O*, charge 0, SMILES [*]C(=O)CCCCC/C=C\C/C=C\C/C=C\C/C=C\CCCCC
- a reduced b-type cytochrome (MNXM726611; metacycM:Cytochromes-B-Reduced), C34H30FeN4O4*, charge -2, SMILES [*][Fe-2]123N4C5=CC6=[N+]1C(=CC1=C(C=C)C(C)=C(C=C7C(C)=C(CCC(=O)[O-])C(=[N+]72)C=C4C(CCC(=O)[O-])=C5C)N13)C(C)=C6C=C
- O2 (MNXM735438; chebi:15379), O2, charge 0, SMILES O=O
EC numbers: 1.14.19.31 (acyl-lipid (7-3)-desaturase)

The same reaction in each source database:
- MetaCyc RXN-16111: a [glycerolipid]-adrenate + dioxygen + 2 a ferrocytochrome b5 + 2 H+ => a [glycerolipid]-(4Z,7Z,10Z,13Z,16Z)-docosapentaenoate + 2 a ferricytochrome b5 + 2 H2O
